Promethazine
Rattus norvegicus, Comparative Toxicogenomics Database, MeSH D011398

Promethazine results in decreased expression of mRNA:
- Atm, Aurka, Aurkb, Brca1, Brca2, Brcc3, Bub1, Cdkn1a, Cdkn2a, Chek1, Chek2, Esco1, Mad1l1, Mad2l1, Plk1, Rad17, Rb1, Rbl2, Tp53 (PMID 26011634)
- Atp5f1b, Gapdh, Hif1a, Hk2, Myc, Pkm, Slc2a1, Slc2a2 (PMID 28903497)

Promethazine results in increased expression of protein:
- Il1b, Il6, Tnf (PMID 15265675)
- Cdkn1a, Mki67 (PMID 26558467)

Promethazine results in increased expression of mRNA:
- Chek1, Mad2l1 (PMID 26558467)
- G6pd, Pgam1 (PMID 28903497)

Promethazine results in increased phosphorylation of protein:
- Cdkn1a (PMID 26011634)
- Mdm2 (PMID 26558467)

Promethazine results in decreased expression of protein:
- H2ax, Ubd (PMID 26011634)

Promethazine affects the expression of protein:
- Mki67, Top2a (PMID 26011634)

Promethazine results in decreased activity of protein:
- Bche (PMID 236606)

Promethazine results in decreased cleavage of protein:
- Casp3 (PMID 26011634)

Promethazine affects the expression of mRNA:
- Gadd45a (PMID 26011634)

Interactions in context:
- Promethazine inhibits the reaction [Capsaicin results in increased expression of NGF protein] (PMID 15265675)

Effects on cell and tissue processes:
- Promethazine inhibits the reaction [Salicylic Acid results in increased membrane lipid catabolic process], in Hepatocytes (PMID 19948161)
